A lipid-related gene of Danio rerio (LIPID MAPS Proteome Database).

Similarity: Belongs to the carnitine/choline acetyltransferase family.
GO function: transferase activity, transferring acyl groups (IEA)
Domains: Acyltransferase ChoActase/COT/CPT

This is cpt2, carnitine palmitoyltransferase 2 (Danio rerio).